SynGO synapse annotation of Coro1b
Organism: Mus musculus
Type: Gene Ontology causal activity model
Rationale: Cultured hippocampal neurons were immunostained for endogenous Coro1b, pre-synaptic marker protein synaptophysin (SYP) and postsynaptic marker PSD95 (DLG4). Confocal microscopy confirmed synaptic localization for Coro1b by partial co-localization with both marker proteins. The data does not support a more specific annotation to either pre- or post-synaptic compartments. --- The experimental data annotated here will be included in an upcoming manuscript (by the SynGO consortium) that describes the SynGO 1.2 update, when a PMID is available this annotation will be updated with the respective reference.. Experimental description: Microscopy experiments were performed in cultured hippocampal mouse neurons. antibody: ThermoFisher, PA5-21799, Rabbit, poly

Annotated activities:
1. activity of Coro1b [cell-based assay, confocal microscopy, immunodetection assay: PMID 31171447]
   occurs in: synapse (part of glutamatergic synapse (part of cerebral cortex)) [PMID 31171447]

Gene products: Coro1b